Automatic matches of the figure's words to Homo sapiens gene names (unchecked): KMO, KYNU, ACMSD

Caption: Simpified major metabolic pathways of tryptophan (TRP) in humans. Metabolites marked in bold were quantified by liquid chromatography–tandem mass spectrometry (LC-MS/MS) in the current study. The area enclosed by the dotted line indicates kynurenine pathway (KP).
Paper: Tryptophan Metabolism, Inflammation, and Oxidative Stress in Patients with Neurovascular Disease. Martin Hajsl, et al. Metabolites. 2020 May;10(5):208. PMC7281607, F1
Pathway figure: Simpified major metabolic pathways of tryptophan (TRP) in humans
